Participants:
- 2-(prostaglandin H2)-sn-glycero-3-phosphocholine [2-[(9S,11R)-epidioxy-(15S)-hydroxy-(5Z,13E)-prostadienoyl]-sn-glycero-3- phosphocholine]: CHEBI:138101; formula C28H50NO10P, charge 0; SMILES CCCCC[C@H](O)/C=C/[C@@H]1[C@@H](C/C=C\CCCC(=O)O[C@H](CO)COP(=O)([O-])OCC[N+](C)(C)C)[C@@H]2C[C@H]1OO2
- 2-(prostaglandin E2)-sn-glycero-3-phosphocholine [2-[(5Z,13E,15S)-11α,15-dihydroxy-9-oxoprosta-5,13-dien-1-oyl]-sn-glycero-3-phosphocholine]: CHEBI:137585; formula C28H50NO10P, charge 0; SMILES CCCCC[C@H](O)/C=C/[C@H]1[C@H](O)CC(=O)[C@@H]1C/C=C\CCCC(=O)O[C@H](CO)COP(=O)([O-])OCC[N+](C)(C)C
Reaction SMILES (left to right): CCCCC[C@H](O)/C=C/[C@@H]1[C@@H](C/C=C\CCCC(=O)O[C@H](CO)COP(=O)([O-])OCC[N+](C)(C)C)[C@@H]2C[C@H]1OO2>>CCCCC[C@H](O)/C=C/[C@H]1[C@H](O)CC(=O)[C@@H]1C/C=C\CCCC(=O)O[C@H](CO)COP(=O)([O-])OCC[N+](C)(C)C
Status: approved, chemically balanced.

Literature: PMID:27642067

These participants make up RHEA:54224: 2-(prostaglandin H2)-sn-glycero-3-phosphocholine = 2-(prostaglandin E2)-sn-glycero-3-phosphocholine
